MNXR197939: R05248

Reaction: 2-Hydroxy-3-carboxy-6-oxo-7-methylocta-2,4-dienoate + H(+) = 2,3-dihydroxy-p-cumate + O2
Mass and charge balanced.
EC numbers: 1.13.11.-

The same reaction in each source database:
- ModelSEED rxn03562 (R05248): O2 + 2,3-Dihydroxy-p-cumate = H+ + 2-Hydroxy-3-carboxy-6-oxo-7-methylocta-2,4-dienoate
